Rab4b: innate immunity interactions
Curated in InnateDB. Organism: Mus musculus.

Complex of 291 interactors (physical association; G3bp1 rna, Mug1 rna, Sepsecs rna, Kif24 rna, Rtn3 rna, Tmem210 rna, Bpifb5 rna, Bcas1 rna, Mamld1 rna, 4933411K16Rik rna, Mfge8 rna, Tead3 rna, Cope rna, P4htm rna, Dnttip1 rna, Rab11fip2 rna, Dnajc10 rna, Src rna, Fbxo28 rna, Fstl4 rna, Mrpl15 rna, Zc3h10 rna, Mob3b rna, Mt4 rna, Bdkrb1 rna, Hmox1 rna, 6030452D12Rik rna, Ubr3 rna, Ikbke rna, Ctnna1 rna, Dcaf7 rna, Kndc1 rna, Camk1g rna, Dcaf5 rna, Hira rna, Ranbp2 rna, Kpnb1 rna, Mink1 rna, BC025446 rna, 1700019G17Rik rna, Ddx17 rna, Taar9 rna, Pgf rna, Mapk8ip2 rna, Rps2 rna, Slc25a4 rna, Chid1 rna, Slc25a1 rna, Pycrl rna, Tmprss3 rna, Gm6460 rna, Draxin rna, Tnxb rna, Fus rna, Rangap1 rna, Stk17b rna, Gtpbp6 rna, Fgfr4 rna, Miox rna, 2310061C15Rik rna, Tnrc6c rna, Nlrc5 rna, Epn1 rna, Dlst rna, Neu1 rna, Asb13 rna, Rere rna, Luc7l2 rna, Srsf1 rna, Ccnc rna, Ebf4 rna, Chd4 rna, Mknk2 rna, Hadh rna, Scarf2 rna, 2310036O22Rik rna, Acsf2 rna, Cxcr4 rna, Ddi2 rna, Mtch2 rna, Zfp692 rna, Ifngr2 rna, March6 rna, Rundc3a rna, Snhg3 rna, Kpna2 rna, Sox15 rna, BC005537 rna, Hdac10 rna, Pcsk7 rna, Npm3 rna, Pfkl rna, Gabarap rna, Serpina10 rna, Ddx51 rna, Sdk2 rna, Csnk1g2 rna, Pi4ka rna, Rnf115 rna, Sumo3 rna, Gnpat rna, Masp2 rna, Tbrg4 rna, Vamp2 rna, Sdf2l1 rna, Alg9 rna, Cth rna, Parvg rna, Tssk5 rna, Sh3rf1 rna, Zranb2 rna, Sec24c rna, Recql5 rna, Psmd6 rna, Parl rna, Rsl24d1 rna, Rnf5 rna, Mdn1 rna, Rab4b rna, Rexo1 rna, Thumpd3 rna, Atp13a2 rna, Pou2af1 rna, Timm23 rna, Chd3 rna, Tmbim6 rna, Ifrd2 rna, Srsf5 rna, Gnas rna, Smg5 rna, Hnrnpab rna, Mal rna, Pex19 rna, Srpr rna, Rnf4 rna, Olfr1163 rna, Traf2 rna, Bap1 rna, Aspa rna, Shisa5 rna, Acaca rna, Ddx50 rna, Olfr684 rna, Rbx1 rna, Coq6 rna, Dtnb rna, Eif4g1 rna, Morc2a rna, Opn5 rna, Anapc2 rna, Lrrc33 rna, Rabggtb rna, Pdia6 rna, Tcf3 rna, Glt8d1 rna, Wdr61 rna, Inhbb rna, Adnp2 rna, Ilf3 rna, Ubp1 rna, Ranbp3 rna, R3hdm1 rna, Mcm7 rna, Xrn2 rna, Hiat1 rna, Mcm4 rna, Pa2g4 rna, P2rx4 rna, Dand5 rna, Slc29a1 rna, Elovl1 rna, Ccna2 rna, Rbm38 rna, Dtymk rna, Appbp2 rna, ORF61 rna, Mef2d rna, Mkrn1 rna, Tkt rna, Ddx49 rna, Dgkz rna, Amy1 rna, Nat10 rna, Ankzf1 rna, Cabin1 rna, Ptp4a2 rna, Lactb2 rna, Pml rna, Imp3 rna, Polr2d rna, Bst2 rna, Emd rna, 2010204K13Rik rna, D4Wsu53e rna, Lrrc71 rna, Rcl1 rna, Arhgap23 rna, Ahcy rna, Bhlhe40 rna, Cyb5r1 rna, Bag3 rna, Ivns1abp rna, Lphn1 rna, Ak2 rna, Spcs3 rna, Tug1 rna, Nedd8 rna, B4galt1 rna, Pitpnm2 rna, 2410001C21Rik rna, Actc1 rna, Rasal1 rna, Rnf123 rna, TDPOZ1 rna, 1300001I01Rik rna, Xrcc6bp1 rna, Rer1 rna, Cyb5b rna, Pcnp rna, Stmn1 rna, Nup62 rna, Gna11 rna, Ncapd2 rna, Dpp7 rna, Vipas39 rna, Arfgap1 rna, Cd72 rna, Mll2 rna, Klhdc2 rna, Mll3 rna, Rmnd1 rna, 2810008D09Rik rna, Wdr77 rna, Slc35c2 rna, Tlk2 rna, Pdcd6 rna, Irf3 rna, Rgl2 rna, Rrnad1 rna, Clk1 rna, BC005624 rna, Zcchc17 rna, Fermt3 rna, Dync1li1 rna, Ing4 rna, Ace rna, Mettl22 rna, Tef rna, Dnaja3 rna, Pafah1b3 rna, Pdcd11 rna, Atp2a1 rna, Sall1 rna, Ctsa rna, Atg4d rna, Rbm6 rna, Slc25a12 rna, Psmb7 rna, Dctn2 rna, Ino80 rna, Chtop rna, Fbxl3 rna, Bmi1 rna, Csnk1d rna, Arl1 rna, Clcn4-2 rna, Tuba3a rna, Oxct1 rna, Trim25 rna, Tbc1d23 rna, Pnp rna, Mbtd1 rna, Trim11 rna, Akt3 rna, Kif1c rna, Prpsap1 rna, Smap2 rna, Larp1 rna, Olfr456 rna, Supt4h1 rna, Spata2 rna, Uhrf1bp1l rna, Sae1 rna). rna immunoprecipitation, B cell, spleen, PMID 23553835